Pathway: protoporphyrin-IX biosynthesis
Organism: Methanosphaera stadtmanae (strain ATCC 43021 / DSM 3091 / JCM 11832 / MCB-3)

Class: Porphyrin-containing compound metabolism

Sub-pathway: 5-aminolevulinate from L-glutamyl-tRNA(Glu)
Step 1 of 2: Glutamyl-tRNA reductase, gene hemA (Msp_1408), UniProt Q2NEH4, EC 1.2.1.70
  (S)-4-amino-5-oxopentanoate + tRNA(Glu) + NADP(+) = L-glutamyl-tRNA(Glu) + NADPH + H(+) [RHEA:12344]
  Function: Catalyzes the NADPH-dependent reduction of glutamyl-tRNA(Glu) to glutamate 1-semialdehyde (GSA).
  Evidence for the pathway: by sequence model
Step 2 of 2: Glutamate-1-semialdehyde 2,1-aminomutase, gene hemL (Msp_1180), UniProt Q2NF42, EC 5.4.3.8
  (S)-4-amino-5-oxopentanoate = 5-aminolevulinate [RHEA:14265]
  Cofactors: pyridoxal 5'-phosphate
  Location: Cytoplasm
  Evidence for the pathway: by sequence model
